Blocking the secreted phosphoprotein 1 signaling pathway in tumor-associated macrophages inhibits hepatocellular carcinoma growth
Molecular mechanisms of tumor-associated macrophages in hepatocellular carcinoma development and therapy. Ming Yang, et al. World J Gastroenterol. 2026 Feb 28;32(8). PMC12968532, F4

Blocking the secreted phosphoprotein 1 signaling pathway in tumor-associated macrophages inhibits hepatocellular carcinoma growth. SPP1: Secreted phosphoprotein 1; TAMs: Tumor-associated macrophages; CD: Cluster of differentiation; IFN: Interferon; PD-1: Programmed cell death protein 1; PD-L1: Programmed cell death ligand 1; ITGF1: Integrin subunit beta 1

Text mining of the figure suggests these Homo sapiens genes: SPP1, TAM, CD44
